One subsystem of OptFlux repository model iLB1027, a genome-scale metabolic model of an organism that the file does not name: 1 reaction and 2 genes.
The model file names no subsystems; reactions are grouped by the subsystem or pathway that their identifiers have in BiGG, VMH, KEGG or MetaCyc, so a group may be only a fragment of its pathway.

- ATP + Pantetheine 4-phosphate + H+ ⇌ Dephospho-CoA + Diphosphate in the mitochondrion. Pantetheine-phosphate adenylyltransferase, encoded by G_304706 or G_311462.

Subsystem: COA SYNTHESIS